# UNC79
Type: protein
Organism: Homo sapiens
Identifier: Q9P2D8
Protein name: Protein unc-79 homolog

Curated causal relations that act on it:
UNC80 (Protein unc-80 homolog) up-regulates the activity of UNC79 by binding.
  Evidence (PMID 22196327; Homo sapiens, brain): The NALCN complex in the brain consists of NALCN, UNC80 and UNC79. UNC80 directly associates with NALCN and UNC79 forms part of the complex by its interaction with UNC80.